MNXR142876: Neuromedin N exchange

Reaction: Neuromedin N (MNXM1103729) [side 1] = Neuromedin N (MNXM1103729) [side 2]
Mass and charge balanced. Transport between compartments.

The same reaction in each source database:
- BiGG EX_CE5797_e (Neuromedin N exchange): Neuromedin N [model boundary] = Neuromedin N [extracellular]
